Organism: Homo sapiens
Source: miRTarBase
Content: experimentally tested microRNA to target interactions; genes are those of the organism named

Weak evidence from HITS-CLIP, PMID 19536157 (8):
HLA-B, MGAT5, NKIRAS2, RPS6KA1, SLC38A1, SLFN12, SOWAHA, STPG1

Weak evidence from HITS-CLIP, PMID 23313552 (12):
LRTOMT ZNF641 C11orf58 FBXO45 ATXN2 MNT ANP32B INMT ZNF708 TEX261 LLGL1 OTUD5

Weak evidence from HITS-CLIP, PMID 23824327 (15):
- ABI2 (abl interactor 2)
- AFG2A (AAA ATPase AFG2A)
- ARMH3 (armadillo like helical domain containing 3)
- CEP97 (centrosomal protein 97)
- CERT1 (ceramide transporter 1)
- DSN1 (DSN1 component of MIS12 kinetochore complex)
- NAV1 (neuron navigator 1)
- PCNP (PEST proteolytic signal containing nuclear protein)
- PLEKHA1 (pleckstrin homology domain containing A1)
- PMPCA (peptidase, mitochondrial processing subunit alpha)
- PPARA (peroxisome proliferator activated receptor alpha)
- PPP1R15A (protein phosphatase 1 regulatory subunit 15A)
- SACK1F (scaffolding CK1 anchoring protein F)
- ZNF107 (zinc finger protein 107)
- ZNF445 (zinc finger protein 445)

Weak evidence from HITS-CLIP, PMID 27418678 (1):
ZSWIM1

Weak evidence from PAR-CLIP, PMID 20371350 (7):
ANKRD13B, ARPC3, CNNM4, PRELP, TOB2, TPCN2, ZNF703

Weak evidence from PAR-CLIP, PMID 21572407 (5):
ALOX15, ULK1, MARCHF9, ITGA2, H2BC21

Weak evidence from PAR-CLIP, PMID 22012620 (1):
CCSAP

Weak evidence from PAR-CLIP, PMID 23446348 (20):
MAGI3 H2AC8 H2AC11 SGMS2 H1-4 H2BC7 H2AC18 H2AC19 METTL14 H3C2 H3C10 H2AC20 H2BC26 PPP1R9B H3-4 TMEM167A VEGFA H2AC7 KHSRP LSG1

Weak evidence from PAR-CLIP, PMID 23592263 (95):
AP2M1 ARMCX6 B3GALNT2 BCL7A BICDL1 BMP2 C19orf53 CACNA2D2 CALR CAPN15 CCNT1 CDH6 CHAC1 CHST12 CSNK1E CSTF2 CTDNEP1 CYP11A1 CYP2W1 CYP4A11 CYP4A22 DCX DDA1 DDX39B DLGAP3
DNLZ EPN1 FTSJ3 FURIN H3C14 H3C15 HCFC1 HDGF HIC2 IGDCC4 IP6K1 KCNK3 KLHDC8A LIMD1 LY6E MFRP MID1IP1 MRRF MSN NAA50 NACC1 NDOR1 NFIC NFIX NKX2-2
NLRP6 ONECUT3 PHF19 PHYKPL PNPLA6 PPM1F PPP6R1 PRRC2B PRRT2 RAB15 RCE1 REXO1 RHOXF2B RNASEK RNF11 RNF121 RNPS1 RREB1 SAA1 SESTD1 SETD1B SETD5 SF3B3 SLC35H1 SNAPIN
SOX12 SPATA6 STMN3 SUMO1 TAOK1 THBS1 TMEM50A TNRC6A TNRC6B TP53 TPM3 TRAF6 TRIM44 TXLNA UBTF VSIR YWHAZ ZBTB7A ZC3H12B ZNF385A

Weak evidence from PAR-CLIP, PMID 24398324 (4):
CASP16P FZD6 MAPK6 PCGF3

Weak evidence from PAR-CLIP, PMID 26701625 (64):
ADGRL1, ADRM1, AHDC1, ARL4C, ATG9A, BCL2L1, C22orf39, CAPS, CASKIN2, CBX6, CD276, CNBP, CTXN1, DAB2IP, DOT1L, E2F4, FOSL1, FZR1, GAN, GDI1, GET3, GIGYF1, GLIS2, HOXA7, HOXB6,
KMT2A, LARP1, LIMK1, LMNB2, MAFK, MAPKAPK2, MDFI, MIDN, MLLT1, MPP2, NUCB1, NUP62, PABPN1, PKM, PLEKHM1, PTK7, PTMA, PTPN1, PTPN9, RAB1B, RNF40, RPS6KA4, RTL10, RUSF1, S100A16,
SCAMP4, SEC22C, SELENON, SENP2, SFN, SIRPA, SLC7A1, SMCR8, SPRY4, SPSB1, TCF3, TFAP4, UNC5B, ZBTB46

Weak evidence from PAR-CLIP, PMID 27292025 (15):
- SLC6A4 (solute carrier family 6 member 4)
- MDK (midkine)
- PLEKHG3 (pleckstrin homology and RhoGEF domain containing G3)
- ACOX1 (acyl-CoA oxidase 1)
- RHOB (ras homolog family member B)
- VDR (vitamin D receptor)
- RHOF (ras homolog family member F, filopodia associated)
- ZNF747 (zinc finger protein 747)
- RAB5B (RAB5B, member RAS oncogene family)
- YPEL2 (yippee like 2)
- NDUFB11 (NADH:ubiquinone oxidoreductase subunit B11)
- PTGES3L (prostaglandin E synthase 3 like)
- TESPA1 (thymocyte expressed, positive selection associated 1)
- TLN1 (talin 1)
- CLPB (ClpB family mitochondrial disaggregase)

microRNA: hsa-miR-6756-5p
